Organism: Homo sapiens
Source: CollecTRI2
Regulator class: other regulator or complex
Content: signed links from curated resources and from text mining of abstracts (ExTRI2); counts in brackets are statements of an increase or a decrease

Activated targets (1):
- KRT1 (keratin 1): SIGNOR (2 up, 0 down); PMID 15787816

Repressed targets (1):
- KRT14 (keratin 14): SIGNOR (0 up, 3 down); PMID 15468147

Regulator: CRH (corticotropin releasing hormone)
